enabled by dvl2 Drer
Organism: Danio rerio
Type: Gene Ontology causal activity model

Activities:
1. activity of dvl2 [mutant phenotype: PMID 30080849]
   part of: positive regulation of Wnt signaling pathway, planar cell polarity pathway [PMID 30080849]

2. activity of dvl3a [mutant phenotype: PMID 30080849]
   part of: positive regulation of Wnt signaling pathway, planar cell polarity pathway [PMID 30080849]

Gene products: dvl2, dvl3a